Ortholog: fibroblast growth factor receptor 1
KEGG ortholog K04362
Symbol: FGFR1, CD331
EC: 2.7.10.1

Pathways:
- MAPK signaling pathway (map04010)
- Ras signaling pathway (map04014)
- Rap1 signaling pathway (map04015)
- Calcium signaling pathway (map04020)
- PI3K-Akt signaling pathway (map04151)
- IgSF CAM signaling (map04517)
- Cadherin signaling (map04519)
- Adherens junction (map04520)
- Signaling pathways regulating pluripotency of stem cells (map04550)
- Thermogenesis (map04714)
- Regulation of actin cytoskeleton (map04810)
- Parathyroid hormone synthesis, secretion and action (map04928)
- Pathways in cancer (map05200)
- Proteoglycans in cancer (map05205)
- Prostate cancer (map05215)
- Melanoma (map05218)
- Breast cancer (map05224)
- Central carbon metabolism in cancer (map05230)

Diseases:
- Breast cancer (H00031)
- Hypogonadotropic hypogonadism (H00255)
- Osteoglophonic dysplasia (H00443)
- Syndromic craniosynostoses (H00458)
- Trigonocephaly (H01207)
- Pfeiffer syndrome (H01756)
- Hartsfield syndrome (H01850)
- Jackson-Weiss syndrome (H01988)

Functional classification:
- KEGG Orthology (KO) > Brite Hierarchies > Protein families: metabolism > Protein kinases
- KEGG Orthology (KO) > Brite Hierarchies > Protein families: signaling and cellular processes > CD molecules
- KEGG Orthology (KO) > Brite Hierarchies > Protein families: signaling and cellular processes > Glycosaminoglycan binding proteins
- Enzymes > 2. Transferases > 2.7  Transferring phosphorus-containing groups > 2.7.10  Protein-tyrosine kinases > 2.7.10.1  receptor protein-tyrosine kinase
- Protein kinases > Receptor tyrosine kinases (RTK) > FGFR family [OT]
- CD molecules > Proteins
- Glycosaminoglycan binding proteins > Heparan sulfate / Heparin > Growth factors/receptors

Genes in model organisms:
- Homo sapiens (human): FGFR1
- Mus musculus (house mouse): Fgfr1
- Drosophila melanogaster (fruit fly): Cad96Ca
- Rattus norvegicus (rat): Fgfr1
- Danio rerio (zebrafish): fgfr1a, fgfr1b, fgfr1bl

Cross-references:
- GO: 0005007

References:
- Dionne CA et al. Cloning and expression of two distinct high-affinity receptors cross-reacting with acidic and basic fibroblast growth factors. EMBO J 9:2685-92 (1990) PMID:1697263
